MNXR169313: membrane dipeptidase

Reaction: 2 an L-alpha-amino acid = an L-aminoacyl-L-amino acid + H2O
Not balanced or not checked.
EC numbers: 3.4.13.19 (membrane dipeptidase)

The same reaction in each source database:
- Rhea 48940: an L-aminoacyl-L-amino acid + H2O = 2 an L-alpha-amino acid
